9beta-pimara-7,15-diene oxidase
KEGG ortholog K16085
Symbol: CYP99A2_3
EC: 1.14.14.111

Reactions catalysed:
* 9beta-Pimara-7,15-diene + 3 Oxygen + 3 [Reduced NADPH---hemoprotein reductase] <=> 9beta-Pimara-7,15-dien-19-oate + 3 [Oxidized NADPH---hemoprotein reductase] + 4 H2O (R09865)
* Stemod-13(17)-ene + 3 Oxygen + 3 [Reduced NADPH---hemoprotein reductase] <=> syn-Stemoden-19-oate + 3 [Oxidized NADPH---hemoprotein reductase] + 4 H2O (R09921)

Pathways:
* Diterpenoid biosynthesis (map00904)
* Biosynthesis of secondary metabolites (map01110)

Functional classification:
* KEGG Orthology (KO) > Brite Hierarchies > Protein families: metabolism > Cytochrome P450
* Enzymes > 1. Oxidoreductases > 1.14  Acting on paired donors, with incorporation or reduction of molecular oxygen > 1.14.14  With reduced flavin or flavoprotein as one donor, and incorporation of one atom of oxygen into the other donor > 1.14.14.111  9beta-pimara-7,15-diene oxidase
* Cytochrome P450 > Cytochrome P450, plant type > CYP99 family

Genes in model organisms:
* Oryza sativa japonica (Japanese rice): CYP99A3, CYP99A2

Cross-references:
* GO: 0036209

References:
* Wang Q et al. CYP99A3: functional identification of a diterpene oxidase from the momilactone biosynthetic gene cluster in rice. Plant J 65:87-95 (2011) PMID:21175892 [CYP99A3]
